Relations of Homo sapiens ABHD16A in Comparative Toxicogenomics Database, through Pathway Commons
Gene-to-gene relations here were derived automatically, often by joining two papers through a shared chemical. They need not mean that one gene acts on the other.

ABHD16A is affected by CGP 52608 [PMID 28238834]; acrolein [PMID 32699268]; aflatoxin B1 [PMID 30157460]; alpha-pinene [PMID 32699268]; bisphenol A [PMID 31601247]; bortezomib [PMID 20977926]; caffeine [PMID 35688186]; cisplatin [PMID 27594783]; coumestrol [PMID 19167446]; doxorubicin [PMID 29803840]; fulvestrant [PMID 31601247]; ivermectin [PMID 32959892]; orlistat [PMID 18657971]; ozone [PMID 32699268]; paracetamol [PMID 21420995]; temozolomide [PMID 31758290]; valproic acid [PMID 25979313, 29154799]; volatile organic compound [PMID 32699268].
ABHD16A is in a complex with RORA.